Automatic matches of the figure's words to Homo sapiens gene names (unchecked): BCR, UNC93B1, TLR7, TLR9, TRAF6, MYD88, IRAK4, IRAK1, SLC15A4, IRF7, STAT1, BANK1, IRF5, TASL, IFNG

Caption: Recognition of nucleic acid-containing antigens by B cells results in activating signals from the BCR as well as delivery of nucleic acids to endolysosomes that contain TLR7. TLR7 trafficking to and from the endolysosomes is controlled by the chaperone UNC93B1. Upon recognizing ssRNA, TLR7 signals via a complex that includes MyD88, IRAK1, IRAK4, and TRAF6. Several transcription factors are activated downstream of this complex, resulting in changes in chromatin accessibility and gene expression. Several new contributors to the IRF5/IRF7/type 1 IFN branch of this pathway have been identified, including BANK1, SLC15A4, and CXorf21/TASL. TLR7 and IFNγR signaling converge on the transcription factor STAT1, leading to upregulation of the transcription factor T-bet. Type 1 IFNs also activate STAT1, increasing TLR7 expression. Activation of nucleic-acid specific B cells in an environment where IFNγ and IL-21 are present results in the accumulation of germinal center B cells, ABC/DN2 cells, and plasma cells and the production of pathogenic autoantibodies. Figure created with BioRender.com.
Paper: TLR7 signaling in lupus B cells – new insights into synergizing factors and downstream signals. Anne B. Satterthwaite. Curr Rheumatol Rep. ;23(11):80-80. PMC8693951, F1
Pathway figure: TLR7 signaling in lupus B cells
